MNXR174675: Mg2+-ATPase

Reaction: H(+) [side 1] + ADP [side 1] + phosphatidylglycerol (dihexadec-9-enoyl, n-C16:1) [side 2] + phosphate [side 1] = ATP [side 1] + phosphatidylglycerol (dihexadec-9-enoyl, n-C16:1) [side 1] + H2O [side 1]
Mass and charge balanced. Transport between compartments.
Compounds:
- H(+) (MNXM1; mnx:PROTON), H, charge 1, SMILES [H+]
- ADP (MNXM40333; chebi:456216), C10H12N5O10P2, charge -3, SMILES NC1=NC=NC2=C1N=CN2[C@@H]1O[C@H](COP(=O)([O-])OP(=O)([O-])[O-])[C@@H](O)[C@H]1O
- phosphatidylglycerol (dihexadec-9-enoyl, n-C16:1) (MNXM739992; metacycM:CPD0-2330), C38H70O10P, charge -1, SMILES CCCCCC/C=C/CCCCCCCC(=O)OC[C@H](COP(=O)([O-])OC[C@@H](O)CO)OC(=O)CCCCCCC/C=C/CCCCCC
- phosphate (MNXM9; chebi:43474), HO4P, charge -2, SMILES [H]OP(=O)([O-])[O-]
- ATP (MNXM3; chebi:30616), C10H12N5O13P3, charge -4, SMILES NC1=NC=NC2=C1N=CN2[C@@H]1O[C@H](COP(=O)([O-])OP(=O)([O-])OP(=O)([O-])[O-])[C@@H](O)[C@H]1O
- H2O (WATER; mnx:WATER), H2O, charge 0, SMILES [H]O[H]
EC numbers: 3.6.3.1 (Transferred entry: 7.6.2.1)

The same reaction in each source database:
- ModelSEED rxn18349 (Mg2+-ATPase; 3.6.3.1-RXN.ce.metaexp.CPD0-2330_CPD0-2330; ATP phosphohydrolase (phospholipid-flipping); aminophospholipid-transporting ATPase; flippase; phospholipid-translocating ATPase): H2O [inside] + ATP [inside] + phosphatidylglycerol (dihexadec-9-enoyl, n-C16:1) [inside] = ADP [inside] + Phosphate [inside] + H+ [inside] + phosphatidylglycerol (dihexadec-9-enoyl, n-C16:1) [outside]
